# nickel transport system permease protein
KEGG ortholog K25104
Symbol: nikY
